NMA1 (SGD:S000004320)
Organism: Saccharomyces cerevisiae S288C
Type: Gene Ontology causal activity model

Annotated activities:
- NMA1 acts in NAD+ biosynthetic process [PMID 10428462]
- NMA1 has nicotinamide-nucleotide adenylyltransferase activity [PMID 10428462]
Other statements:
- NMA1 (located in cytoplasm) [PMID 14562095]
- NMA1 (located in nucleus) [PMID 14562095]